# Goreisan extract (JP18)
KEGG drug D06960
Also called: Goreisan

Properties:
Component: Alisma rhizome, Polyporus sclerotium, Poria sclerotium, (Cinnamon bark | Cinnamon branch), (Atractylodes rhizome | Atractylodes lancea rhizome)

Efficacy:
Analgesic, Antidiarrheal, Antiedemic, Anti-emetic, Anti-inflammatory, Antivertigo, Diuretic, Hypoglycemic

Classification:
Therapeutic category of drugs in Japan > 5  Crude drugs and Chinese medicine formulations > 52  Traditional Chinese medicines > 520  Traditional Chinese medicines > 5200  Traditional Chinese medicines
Classification of Japanese OTC drugs > Kampo preparations > 78 Kampo formulas (210 formulas)
Risk category of Japanese OTC drugs > Second-class OTC drugs > TCM formulas > Goreisan
Traditional Chinese Medicine in Japan > Formulas > Formulas for stomach > Antidiarrheal and antiemetic formulas
Traditional Chinese Medicine in Japan > Formulas > Formulas for dampness > Diuretic formulas
Drugs listed in the Japanese Pharmacopoeia > Crude drugs

Comment:
Therapeutic category: 5200
Product: D06960<JP>

Cross-references:
PubChem: 51091302
